C1qtnf2 (MGI:MGI:1916433)
GO-CAM causal activity model. Organism: Mus musculus.

Annotated activities:
- C1qtnf2 has identical protein binding [direct assay: PMID 18783346]
- C1qtnf2 has identical protein binding; input C1qtnf2 [physical interaction: PMID 15231994]
- C1qtnf2 acts causally upstream of or within positive regulation of fatty acid oxidation [direct assay: PMID 15231994]
- C1qtnf2 acts causally upstream of or within positive regulation of MAPK cascade [direct assay: PMID 15231994]
- C1qtnf2 acts causally upstream of or within positive regulation of D-glucose import across plasma membrane [direct assay: PMID 15231994]
- C1qtnf2 acts causally upstream of or within positive regulation of glycogen biosynthetic process [direct assay: PMID 15231994]
- C1qtnf2 has protein binding; input Adipoq [physical interaction: PMID 18783346]
- C1qtnf2 has protein binding; input C1qtnf7 [physical interaction: PMID 18783346]
- C1qtnf2 has signaling receptor binding [direct assay: PMID 15231994]
Other statements:
- C1qtnf2 (located in extracellular region (part of serum)) [direct assay: PMID 18783346]
- C1qtnf2 (located in extracellular region) [direct assay: PMID 15231994]
- C1qtnf2 (part of protein-containing complex (part of serum)) [direct assay: PMID 18783346]